pantetheine-phosphate adenylyltransferase (EC 2.7.7.3): catalytic mechanism

Phosphopantetheine adenylyltransferase (PPAT), isolated from Escherichia coli, catalyses the magnesium-dependent adenylyl transfer from ATP to 4'-phosphopantetheine (Ppant or PhP) to form dephospho-CoA (dPCoA). This reaction is the penultimate step in the synthesis of CoA. PPAT belongs to the nucleotidyltransferase alpha/beta phosphodiesterase superfamily, whose members catalyse the transfer of a nucleotide monophosphate to a substrate by stabilising the transition state of the reaction. PPAT is a hexamer consisting of two trimers. While each subunit possesses an active site, it appears that only the subunits of one trimer will catalyse the reaction at a given time. The reaction proceeds via a random bi-bi mechanism in that the order of the binding of ATP and Ppant is not fixed, nor is the release of dPCoA and pyrophosphate. CoA can regulate the activity of PPAT by binding to the PPAT.PPi complex, thus preventing the binding of a new Ppant substrate molecule.
Reference protein: Phosphopantetheine adenylyltransferase, coaD (P0A6I6) of Escherichia coli (strain K12)
Reaction: D-pantetheine 4'-phosphate(2-) (CHEBI:61723) + ATP(4-) (CHEBI:30616) + hydron (CHEBI:15378) => 3'-dephospho-CoA(2-) (CHEBI:57328) + diphosphate(3-) (CHEBI:33019)

Mechanism proposal 1 (rating 3 of 3): One of the 4'-phosphate oxygen's of Ppant undergoes nucleophilic attack on the alpha-phosphate group of ATP with pyrophosphate as the leaving group. The pentacovalent transition state is stabilised by His18 while the leaving group is stabilised by Arg91, Ser129 and the magnesium ion.
Step 1. The ATP adopts a strained conformation, as seen in the active sites of aminoacyl-tRNA synthetase enzymes. This raises the energy of the ground state towards that of the transition state, lowering the overall activation energy required for the reaction [PMID:10205156]. The phosphate group of pantetheine 4'-phosphate initiates a nucleophilic attack on the alpha phosphate group of ATP in a substitution reaction.
Chemical components: overall reactant used, native state of enzyme regenerated, overall product formed, bimolecular nucleophilic substitution
References: The crystal structures of phosphopantetheine adenylyltransferase with bound substrates reveal the enzyme’s catalytic mechanism (PMID:11812124); The crystal structure of a novel bacterial adenylyltransferase reveals half of sites reactivity (PMID:10205156)

Catalytic residues:
- Ser129 (Ser129 in PDB 1b6t chain A, CATH 3.40.50.620), main-N: electrostatic stabiliser, hydrogen bond donor
- His18 (His18 in PDB 1b6t chain A, CATH 3.40.50.620): electrostatic stabiliser, hydrogen bond donor
- Lys42 (Lys42 in PDB 1b6t chain A, CATH 3.40.50.620): attractive charge-charge interaction, electrostatic stabiliser
- Arg91 (Arg91 in PDB 1b6t chain A, CATH 3.40.50.620): attractive charge-charge interaction, electrostatic stabiliser
